MNXR145178: S-methyl-L-methionine:L-homocysteine S-methyltransferase

Reaction: L-homocysteine (MNXM123) + S-methyl-L-methionine (MNXM681265) = H(+) (MNXM1) + 2 L-methionine (MNXM738804)
Mass and charge balanced.
EC numbers: 2.1.1.10 (homocysteine S-methyltransferase)

The same reaction in each source database:
- KEGG R11063 (S-methyl-L-methionine:L-homocysteine S-methyltransferase): S-Methyl-L-methionine + L-Homocysteine <=> 2 L-Methionine
- MetaCyc MMUM-RXN: S-methyl-L-methionine + L-homocysteine => H+ + 2 L-methionine
- Rhea 26337: S-methyl-L-methionine + L-homocysteine = 2 L-methionine + H(+)
- SABIO-RK 13306: L-Homocysteine + S-Methyl-L-methionine = 2 L-Methionine
- ModelSEED rxn08703 (S-methylmethionine homocysteine transmethylase; Homocysteine Methyltransferase; L-homocysteine S-methyltransferase; MMUM-RXN.c; S-adenosyl-L-methionine:L-homocysteine methyltransferase; S-adenosylmethionine homocysteine transmethylase; S-adenosylmethionine-homocysteine transmethylase; S-adenosylmethionine:homocysteine methyltransferase; S-methyl-L-methionine:L-homocysteine S-methyltransferase; adenosylmethionine transmethylase; adenosylmethionine:homocysteine methyltransferase; homocysteine S-methyltransferase; homocysteine methylase; homocysteine methyltransferase; homocysteine transmethylase; methylmethionine:homocysteine methyltransferase): Homocysteine + S-Methyl-L-methionine = 2 L-Methionine + H+
- VMH HCYSMT2: L-homocysteine + S-Methyl-L-methionine => h + 2 L-methionine
